# NreC regulon

Organism: Staphylococcus epidermidis ATCC 12228
Source: RegPrecise 3
Regulator type: Transcription factor
Regulation mode: activator
Size: 11 genes in 3 operons
Method: comparative genomics reconstruction; positions are relative to the first gene's start codon

Regulated operons:
- narK. Site: ATCAGGGTATGTCCTTAT at -165 (score 5). Genes: narK (SE1968): nitrate-nitrite antiporter.
- narG-narH-narJ-narI-nreA-nreB-nreC. Site: ATTAGGACATTCCCTAAT at -113 (score 5.9). Genes: narG (SE1975): respiratory nitrate reductase alpha chain; narH (SE1974): respiratory nitrate reductase beta chain; narJ (SE1973): respiratory nitrate reductase molybdenum cofactor assembly chaperone; narI (SE1972): respiratory nitrate reductase gamma chain; nreA (SE1971): nitrate reduction control protein, certain function is unclear; nreB (SE1970): nitrate respiration regulation two-component system, sensor histidine kinase; nreC (SE1969): nitrate respiration regulation two-component system, response regulator.
- nasD-nasE-nasF. Site: ATTAGGGAAATCCCCGAT at -174 (score 5.8). Genes: nasD (SE1978): assimilatory nitrite reductase, large subunit; nasE (SE1977): assimilatory nitrite reductase, small subunit; nasF (SE1976): uroporphyrin-III C-methyltransferase.

Biological process: Nitrate and nitrite respiration
Effector: NreB, sensor histidine kinase (Nitrate, Nitrite)
Regulator family: OmpR
Regulator locus tag: SE1969
Regulog: NreC - Staphylococcaceae
